SCFD1 (sec1 family domain containing 1)
Homo sapiens, PhosphoSitePlus regulatory sites

Protein type: Vesicle
UniProt: Q8WVM8

Modified sites with a known effect (4):
- K126 acetylation: ISAISRSkLEDIANA | domain Sec1 | process: autophagy, inhibited | note: SCFD1 deacetylation promotes SNARE complex formation | PMID 35465820
- S303 phosphorylation: ESSGVENsPAGARPK | domain Sec1 | function: molecular association, regulation | process: autophagy, induced | protein binding: PCAF (disrupted) | note: SCFD1  phosphorylation promotes its deacetylation | PMID 35465820
- S316 phosphorylation: PKRKNKKsYDLTPVD | domain Sec1 | function: molecular association, regulation | process: autophagy, induced | protein binding: PCAF (disrupted) | note: SCFD1  phosphorylation promotes its deacetylation | PMID 35465820
- K515 acetylation: SYGSTTTkPMGLLSR | process: autophagy, inhibited | note: SCFD1 deacetylation promotes SNARE complex formation | PMID 35465820
